Curated chemical-gene interactions, Comparative Toxicogenomics Database
Organism: Homo sapiens

The compound results in decreased activity of protein:
- KCNK18, KCNK3, KCNK9 (PMID 18568022)

Interactions in context:
- KCNK18 protein affects the susceptibility to the compound (PMID 18568022)
- the compound inhibits the reaction [KCNK18 protein results in increased transport of Potassium] (PMID 18568022)
- KCNK3 protein affects the susceptibility to the compound (PMID 18568022)
- the compound inhibits the reaction [[KCNK3 protein binds to KCNK9 protein] which results in increased transport of Potassium] (PMID 18568022)
- the compound inhibits the reaction [KCNK3 protein results in increased transport of Potassium] (PMID 18568022)
- the compound results in decreased activity of [KCNK3 protein binds to KCNK9 protein] (PMID 18568022)
- KCNK9 protein affects the susceptibility to the compound (PMID 18568022)
- the compound inhibits the reaction [KCNK9 protein results in increased transport of Potassium] (PMID 18568022)

Compound: sanshool (MeSH C100574)
